# X box-binding protein 1
KEGG ortholog K09027
Symbol: XBP1

[Pathways]
  Protein processing in endoplasmic reticulum (map04141)
  Non-alcoholic fatty liver disease (map04932)
  Alzheimer disease (map05010)
  Parkinson disease (map05012)
  Amyotrophic lateral sclerosis (map05014)
  Spinocerebellar ataxia (map05017)
  Pathways of neurodegeneration - multiple diseases (map05022)
  Lipid and atherosclerosis (map05417)

[Diseases]
  Bipolar disorder (H01653)

[Functional classification]
  KEGG Orthology (KO) > Brite Hierarchies > Protein families: genetic information processing > Transcription factors
  KEGG Orthology (KO) > Brite Hierarchies > Protein families: genetic information processing > Membrane trafficking
  Transcription factors > Eukaryotic type > Basic leucine zipper (bZIP) > AP-1(-like) components, Jun
  Membrane trafficking > Autophagy > ER-phagy > ER stress-related proteins

[Genes in model organisms]
  Homo sapiens (human): XBP1
  Mus musculus (house mouse): Xbp1
  Drosophila melanogaster (fruit fly): Xbp1
  Caenorhabditis elegans (nematode): xbp-1
  Rattus norvegicus (rat): Xbp1
  Danio rerio (zebrafish): xbp1

[References]
  Yoshida H et al. XBP1 mRNA is induced by ATF6 and spliced by IRE1 in response to ER stress to produce a highly active transcription factor. Cell 107:881-91 (2001) doi:10.1016/S0092-8674(01)00611-0
  Liou HC et al. A new member of the leucine zipper class of proteins that binds to the HLA DR alpha promoter. Science 247:1581-4 (1990) PMID:2321018
